Organism: Eremothecium gossypii (strain ATCC 10895 / CBS 109.51 / FGSC 9923 / NRRL Y-1056) (Yeast) (Ashbya gossypii)

Member: Very-long-chain 3-oxoacyl-CoA reductase, gene ADR059C, UniProt Q75A60, EC 1.1.1.330
  a very-long-chain (3R)-3-hydroxyacyl-CoA + NADP(+) = a very-long-chain 3-oxoacyl-CoA + NADPH + H(+) [RHEA:48680]
  Location: Endoplasmic reticulum membrane; Single-pass membrane protein
  Function: Component of the microsomal membrane bound fatty acid elongation system, which produces the 26-carbon very long-chain fatty acids (VLCFA) from palmitate. Catalyzes the reduction of the 3-ketoacyl-CoA intermediate that is formed in each cycle of fatty acid elongation. VLCFAs serve as precursors for ceramide and sphingolipids.
  Evidence for the pathway: by similarity

Pathway: fatty acid biosynthesis (lipid metabolism) in Eremothecium gossypii (strain ATCC 10895 / CBS 109.51 / FGSC 9923 / NRRL Y-1056) (Yeast) (Ashbya gossypii).
